EC 3.6.1.26: CDP-diacylglycerol diphosphatase (BRENDA)
Reaction: CDP-diacylglycerol + H2O = CMP + phosphatidate
Class: Hydrolases > Acting on acid anhydrides > In phosphorus-containing anhydrides
Synonyms: CDP diacylglycerol hydrolase, CDP-diacylglycerol phosphatidylhydrolase, CDP-diglyceride hydrolase, CDPdiacylglycerol pyrophosphatase, cytidine diphosphodiacylglycerol pyrophosphatase
KEGG pathways: Biosynthesis of secondary metabolites; Glycerophospholipid metabolism

Protein:
- Escherichia coli, Cavia porcellus [Raetz 1972, Murthy 1982]

Natural substrates and products:
- CDPdiacylglycerol + H2O -> CMP + phosphatidate; Escherichia coli, Cavia porcellus [Raetz 1972, Murthy 1982]

Substrates and products:
- CDP-1-stearoyl-2-oleoylglycerol + H2O -> CMP + 1-stearoyl-2-oleoyl-sn-glycerol-3-phosphate; Cavia porcellus [Murthy 1982]
- CDP-1-stearoyl-2-stearoylglycerol + H2O -> CMP + 1,2-distearoyl-sn-glycerol-3-phosphate; Cavia porcellus [Murthy 1982]
- CDPdipalmitoylglycerol + H2O -> CMP + 1,2-dipalmitoyl-sn-glycerol-3-phosphate; Cavia porcellus [Murthy 1982]
- CDPdistearoylglycerol + H2O -> CMP + 1,2-distearoyl-sn-glycerol-3-phosphate; Cavia porcellus [Murthy 1982]

Metals and ions:
- no requirement for added metal ions; Escherichia coli [Raetz 1972]

Activators (+):
- Triton X-100; Escherichia coli [Raetz 1972]
- Triton X-100 (detergent required for activity, optimum concentration 0.3%); Cavia porcellus [Murthy 1982]

Inhibitors (-):
- ADP; Escherichia coli [Raetz 1972]
- AMP (none competitive, Ki: 0.04 mM); Cavia porcellus [Murthy 1982]
- AMP (very strong inhibition); Escherichia coli [Raetz 1972]
- ATP; Escherichia coli [Raetz 1972]
- cAMP; Escherichia coli [Raetz 1972]
- CMP (no inhibition); Escherichia coli [Raetz 1972]
- GMP; Escherichia coli [Raetz 1972]
- UMP (slight inhibition); Escherichia coli [Raetz 1972]

KM:
- 0.04 mM for CDP-1-stearoyl-2-oleoylglycerol; Cavia porcellus [Murthy 1982]
- 0.047 mM for CDP-1-stearoyl-2-stearoylglycerol; Cavia porcellus [Murthy 1982]
- 0.063 mM for CDPdipalmitoylglycerol; Cavia porcellus [Murthy 1982]
- 0.14 mM for CDPdistearoylglycerol; Cavia porcellus [Murthy 1982]

Localisation:
- lysosome; Cavia porcellus [Murthy 1982]
- membrane; Escherichia coli [Raetz 1972]

Source tissue:
- brain; Cavia porcellus [Murthy 1982]

Purification:
- partial; Escherichia coli [Raetz 1972]

References:
[Raetz 1972] Raetz, C.R.H.; Hirschberg, C.B.; Dowhan, W.; Wickner, W.T.; Kenney, E.P. A membrane-bound pyrophosphatase in Escherichia coli catalyzing the hydrolysis of cytidine diphosphate-diglyceride (1972), J. Biol. Chem., 247, 2245-2247.
[Murthy 1982] Murthy, P.P.N.; Agranoff, B.W. Stereospecific synthesis and enzyme studies of CDP-diacylglycerols (1982), Biochim. Biophys. Acta, 712, 473-483.